Pathway figure: Irreversible Electroporation: An Emerging Immunomodulatory Therapy on Solid Tumors
Paper: Irreversible Electroporation: An Emerging Immunomodulatory Therapy on Solid Tumors. Nana Zhang, et al. Front Immunol. 2021;12:811726. PMC8777104, F2

Caption: The schematic diagram of the reported mechanisms involved in IRE-induced immune responses. IRE increases the synthesis and secretion of damage-associated molecular patterns (DAMPs), and the DC cells take up these DAMPs, migrate to draining lymph nodes, and then activate tumor antigen-specific T cells, and the activated T cells home to tumor sites to eliminate the residual tumor cells. The DAMPs activated the MAPK–p38 pathway by binding to RAGE, resulting in M1 macrophage polarization. IRE inhibited TSLP in the TME preventing Th2 polarization. Additionally, IRE softens the ECM, increases the density and permeability of tumor vessels, and facilitates the infiltration of immune cells into residual tumor tissues.
